EC 1.1.1.300: NADP-retinol dehydrogenase (BRENDA) (part 1 of 4)
Reaction: retinol + NADP+ = retinal + NADPH + H+
Class: Oxidoreductases > Acting on the CH-OH group of donors > With NAD+ or NADP+ as acceptor
Synonyms: aldehyde dehydrogenase, ALDH, all-trans retinal reductase, all-trans-retinaldehyde reductase, all-trans-retinol dehydrogenase, CG2065, CG2070, CG30491, CG3842, DHRS3, EC 5.2.1.3, hRDH5, hRoDH, More, mouse RDH11, mRDH11, NADP(H)-dependent retinol dehydrogenase/reductase, NADP+-dependent all-trans-retinol dehydrogenase, NADPH-dependent retinal reductase, NDRD, NRDR, NRDRA1, NRDRB1, NRDRB2, peroxisomal NADP(H)-dependent retinol dehydrogenase-reductase, photoreceptor retinol dehydrogenase, photoreceptor-associated retinol dehydrogenase, photoreceptor-specific retinol dehydrogenase, prRDH, RalR1, RDH, RDH10, RDH11, Rdh11/12-like 1, Rdh11/12-like 2, Rdh11/12-like 3, RDH12, RDH13, RDH14, RDH8, retinal reductase, retinal reductase 1, retinaldehyde reductase, retinoid dehydrogenase/reductase, retinoid oxidoreductase complex, Retinol dehydrogenase, retinol dehydrogenase 10, retinol dehydrogenase 11, retinol dehydrogenase 12, retinol dehydrogenase 13, retinol dehydrogenase 8, retinol dehydrogenase [NADP+], retinol dehydrogenase-10, retinol dehydrogenases 11-like, retSDR1, RHD8, ROC, SDR16C4, short-chain dehydrogenase/reductase RRD
KEGG pathways: Retinol metabolism; Steroid hormone biosynthesis
MetaCyc pathways: retinol biosynthesis; the visual cycle I (vertebrates)

Protein in Homo sapiens: DHRS3 (O75911) [Haeseleer 1998, Adams 2014]; studied in [Belyaeva 2003, Markova 2003, Pares 2008, Yao 2008, Lee 2011, Lhor 2015, Kummalue 2015]; RDH11 (Q8TC12) [Kedishvili 2002, Gallego 2006, Tian 2018]; RDH12 (Q96NR8), RDH14 (Q9HBH5) (RDH12 (Q96NR8): recombinant enzyme; RDH14 (Q9HBH5): recombinant enzyme) [Haeseleer 2002]; Austrian kindreds with individuals affected by autosomal recessive childhood-onset severe retinal dystrophy [Janecke 2004]; RDH12 (Q96NR8) [Belyaeva 2005, Sarkar 2019, Sarkar 2020]; DHRS3 (O75911), RDH11 (Q8TC12), RDH5 (Q92781), RDH12 (Q96NR8), RDH14 (Q9HBH5), RDH8 (Q9NYR8) [Kasus-Jacobi 2005]; isoform RDH12 [Lee 2008]; RDH13 (Q8NBN7) [Belyaeva 2008]; DHRS4 (Q9BTZ2) (DHRS4 (Q9BTZ2): isoform 6, from full length cDNA, isoform of NRDR without residues 1-203; alternatively spliced variant NRDRA1 with a complete deletion of exons 3-6; DHRS4 (Q9BTZ2): isoform 4, from full length cDNA, isoform of NRDR without residues 85-118; alternatively spliced variant NRDRB1 with a complete deletion of exon 3, activity of NRDRB1 much lower than activity of NRDR in forward and reverse reaction; DHRS4 (Q9BTZ2): isoform 5, from full length cDNA, isoform of NRDR without residues 85-118 and 160-204; alternatively spliced variant NRDRB2 with a complete deletion of exons 3 and 6) [Song 2007]; isoforms RDH12 and RDH13 [Keller 2007]; RDH8 (Q9NYR8) [Haller 2010]; RDH10 (Q8IZV5) [Belyaeva 2019, Guan 2017, Morshedian 2019]; DHRS3 (O75911), RDH10 (Q8IZV5) [Adams 2020]
Natural substrates and products in Homo sapiens: all-trans-retinal + NADPH + H+ <=> all-trans-retinol + NADP+ [Haeseleer 1998, Lee 2011]; all-trans-retinal + NADPH + H+ -> all-trans-retinol + NADP+ (involved in the regeneration of bleached visual pigments in photoreceptor cells, involved in retinol metabolism outside of photoreceptor cells) [Haeseleer 1998]; all-trans-retinol + NADP+ <=> all-trans-retinal + NADPH + H+ (the enzyme plays a role in retinoid metabolism) [Belyaeva 2003]; all-trans-retinol + NADP+ <=> all-trans-retinal + NADPH + H+ (involved in retinoid homeostasis in the prostate) [Kedishvili 2002]; 11-cis-retinol + NADP+; comment, then products: possibly involved in the production of 11-cis-retinal from 11-cis-retinol during regeneration of the cone visual pigments 11-cis-retinal + NADPH + H+ [Haeseleer 2002]; 9-cis-retinol + NADP+; comment, then products: possibly involved in the first step of 9-cis-retinoic acid production 9-cis-retinal + NADPH + H+ [Haeseleer 2002]; all-trans-retinol + NADP+; comment, then products: possibly involved in the first step of all-trans-retinoic acid production all-trans-retinal + NADPH + H+ [Haeseleer 2002]; 11-cis-retinal + NADPH + H+ <=> 11-cis-retinol + NADP+ [Belyaeva 2005]; all-trans retinal + NADPH + H+ <=> all-tans-retinol + NADP+ [Belyaeva 2005]; n-nonanal + NADPH + H+ <=> n-nonanol + NADP+ (might play a role in detoxification of lipid peroxidation products) [Belyaeva 2005]; all-trans-retinal + NADPH + H+ -> all-trans-retinol + NADP+ [Lee 2008, Sarkar 2019, Sarkar 2020, Tian 2018, Guan 2017]; although bi-directional in vitro, in living cells, RDH12 acts exclusively as a retinaldehyde reductase, shifting the retinoid homeostasis toward the increased levels of retinol and decreased levels of bioactive retinoic acid. The retinaldehyde reductase activity of RDH12 protects the cells from retinaldehyde-induced cell death [Lee 2008]; all-trans-retinal + NADPH + H+ -> all-trans-retinol + NADP+ (greater catalytic efficiency in the reductive than in the oxidative direction. Localization of RDH13 at the entrance to the mitochondrial matrix suggests that it may function to protect mitochondria against oxidative stress associated with the highly reactive retinaldehyde produced from dietary beta-carotene) [Belyaeva 2008]; retinol + NADP+ <=> retinal + NADPH + H+ (important for the maintenance of retinoid homeostasis) [Song 2007]; retinol + NADP+ <=> retinal + NADPH + H+ (important for the maintenance of retinoid homeostasis, low activity of the NRDRB1 splice variant possibly contributes to a disturbed retinoid homeostasis leading to abnormal differentiation and high susceptibility to human papilloma virus in the cervical epithelium) [Song 2007]
Natural substrates and products in Homo sapiens: RDH10 is essential for retinoic acid biosynthesis during embryogenesis [Pares 2008]; all-trans-retinol + NADP+ <=> all-trans-retinal + NADPH + H+ [Lee 2011, Adams 2020]; retinol + NAD+ -> retinal + NADH + H+ [Lhor 2015]; retinol + NADP+ -> retinal + NADPH + H+ [Lhor 2015, Morshedian 2019]; it is unlikely that 11-cis retinal is metabolised by RDH12 in vivo, as according to the visual cycle, 11-cis retinal that enters the photoreceptors is likely to be sequestered by opsins. Binding of cellular-retinol-binding-protein, CRBP1, to all-trans retinol prevents its oxidation by RDH12 [Sarkar 2019]
Substrates and products in Homo sapiens: all-trans-retinal + NAD(P)H + H+ -> all-trans-retinol + NAD(P)+ [Haeseleer 1998]; all-trans-retinal + NAD(P)H + H+ <=> all-trans-retinol + NAD(P)+ [Haeseleer 1998]; all-trans-retinol + NADP+ <=> all-trans-retinal + NADPH + H+ [Belyaeva 2003, Kedishvili 2002]; 13-cis-retinol + NADP+ <=> 13-cis-retinal + NADPH + H+ [Kedishvili 2002]; 9-cis-retinol + NADP+ <=> 9-cis-retinal + NADPH + H+ [Kedishvili 2002]; all-trans-retinol + NAD+ <=> all-trans-retinal + NADH + H+ (low activity with NAD+ as cofactor) [Kedishvili 2002]; 11-cis-retinal + NADPH + H+ <=> 11-cis-retinol + NADP+ [Haeseleer 2002, Kasus-Jacobi 2005]; 11-cis-retinol + NADP+ possibly involved in the production of 11-cis-retinal from 11-cis-retinol during regeneration of the cone visual pigments; products: 11-cis-retinal + NADPH + H+ [Haeseleer 2002]; 13-cis-retinal + NADPH <=> 13-cis-retinol + NADP+ [Haeseleer 2002]; 9-cis-retinal + NADPH <=> 9-cis-retinol + NADP+ [Haeseleer 2002]; 9-cis-retinol + NADP+ possibly involved in the first step of 9-cis-retinoic acid production; products: 9-cis-retinal + NADPH + H+ [Haeseleer 2002]; all-trans-retinal + NADPH + H+ <=> all-trans-retinol + NADP+ [Haeseleer 2002, Kasus-Jacobi 2005]; all-trans-retinol + NADP+ possibly involved in the first step of all-trans-retinoic acid production; products: all-trans-retinal + NADPH + H+ [Haeseleer 2002]; clear specificity for pro-S hydrogen of NADPH and for pro-R-hydrogen on C15 of the retinols, no steroid dehydrogenase activity; products: (not stated) [Haeseleer 2002]; prefers NADP+ over NAD+ [Markova 2003]; retinol + NAD+ -> retinal + NADH [Markova 2003]; retinol + NADP+ -> retinal + NADPH [Markova 2003]; retinol bound to cellular retinol binding protein + NADP+ -> retinal bound to cellular retinol binding protein + NADPH [Markova 2003]; all-trans-retinol + NADP+ <=> all-trans-retinal + NADPH + H+ (more efficient in the reductive direction) [Gallego 2006]; the enzymes utilizes retinol bound to cellular retinol binding protein type I at a much lower rate than free retinol [Gallego 2006]; 11-cis-retinal + NADH + H+ <=> 11-cis-retinol + NAD+ (NADH much less efficient than NADPH) [Belyaeva 2005]; 11-cis-retinal + NADPH + H+ -> 11-cis-retinol + NADP+ [Belyaeva 2005, Sarkar 2019]; 9-cis-retinol + NADP+ -> 9-cis-retinal + NADPH + H+ [Belyaeva 2005]; all-trans retinal + NADH + H+ <=> all-tans-retinol + NAD+ (NADH much less efficient than NADPH) [Belyaeva 2005]; all-trans-retinal + NADPH + H+ -> all-trans-retinol + NADP+ [Belyaeva 2005]
Substrates and products in Homo sapiens: 11-cis-retinol + NADP+ -> 11-cis-retinal + NADPH [Kasus-Jacobi 2005]; all-trans-retinal + NADPH + H+ <=> all-tans-retinol + NADP+ [Kasus-Jacobi 2005]; retinal + NADH -> retinol + NAD+ [Lee 2008]; all-trans-retinal + NADPH + H+ -> all-trans-retinol + NADP+ (prefers NADPH to NADH as a cofactor. Activity in presence of 1 mM NADPH is about 20fold greater than that in the presence of 1 mM NADH) [Belyaeva 2008]; no significant conversion of 17beta-, 3alpha- and 11beta-hydroxysteroids [Belyaeva 2008]; retinal + NADH + H+ <=> retinol + NAD+ [Belyaeva 2008]; isoform RDH12 additionally cataylzes the reduction of dihydrotestosterone to androstanediol [Keller 2007]; cis-6-nonenal + NADPH + H+ -> ? (good substrate of RDH11 and RDH12, while RHD10 has very low activity towards this substrate) [Pares 2008]; n-nonanal + NADPH + H+ -> n-nonanol + NADP+ (substrate of RDH11 and RDH12) [Pares 2008]; retinal + NADPH + H+ -> retinol + NADP+ [Pares 2008]; trans-2-nonenal + NADPH + H+ -> ? (good substrate of RDH11 and RDH12, while RHD10 has very low activity towards this substrate) [Pares 2008]; all-trans-retinal + NADH + H+ -> all-trans-retinol + NAD+ [Haller 2010]; estrone + NADH + H+ -> estradiol + NAD+ (no substrate for wild-type, but substrate for mutant M144G) [Haller 2010]; retinal + NADPH + H+ => retinol + NADP+ (reaction of the retinoid oxidoreductive complex (ROC) composed of RDH10 (SDR16C4)and DHRS3 (EC 1.2.1.36)) [Belyaeva 2019]; retinol + NAD+ => retinal + NADH + H+ (reaction of RDH10 (SDR16C4)) [Belyaeva 2019]; purified RDH12 displays a about 2000fold higher affinity for NADP+ and NADPH than for NAD+ and NADH, and has a greater affinity for retinaldehydes than retinols. RDH12 functions as a retinal reductase, with highest activity towards all-trans retinal, followed by 11-cis retinal. RDH12 has also been shown to convert dihydrotestosterone (DHT) to androstanediol [Sarkar 2019]; RDH11 is able to reduce both all-trans- and cis-retinaldehydes into all-trans- and -cis-retinol (Vitamin A) [Tian 2018]
Cofactors in Homo sapiens: NADPH [Haeseleer 1998, Belyaeva 2003, Kedishvili 2002, Haeseleer 2002, Belyaeva 2005, Kasus-Jacobi 2005, Lee 2008, Song 2007, Pares 2008, Yao 2008, Lee 2011, Belyaeva 2019, Sarkar 2019, Sarkar 2020, Adams 2020, Tian 2018, Guan 2017, Morshedian 2019]; NADP+ [Belyaeva 2003, Kedishvili 2002, Haeseleer 2002, Markova 2003, Belyaeva 2005, Kasus-Jacobi 2005, Lee 2008, Song 2007, Pares 2008, Lhor 2015, Belyaeva 2019, Sarkar 2019, Sarkar 2020, Adams 2020, Tian 2018, Guan 2017, Morshedian 2019]; NAD+ [Markova 2003, Lhor 2015, Belyaeva 2019]; NADP+ (preferred cofactor) [Gallego 2006]; NADPH (preferred cofactor) [Gallego 2006]; NAD+ (NAD+ much less efficient than NADP+) [Belyaeva 2005]; NADH (NADH much less efficient than NADPH) [Belyaeva 2005]; NADH (prefers NADPH to NADH as a cofactor. Activity in presence of 1 mM NADPH is about 20fold greater than that in the presence of 1 mM NADH) [Belyaeva 2008]; NADPH (prefers NADPH to NADH as a cofactor. Activity in presence of 1 mM NADPH is about 20fold greater than that in the presence of 1 mM NADH) [Belyaeva 2008]; NADP+ (prefers NADP+ as cofactor) [Pares 2008]; NADP+ (dependent on) [Lee 2011]; NADH [Belyaeva 2019]; purified RDH12 displays a about 2000fold higher affinity for NADP+ and NADPH than for NAD+ and NADH [Sarkar 2019]
Inhibitors (-) in Homo sapiens: 9-cis-retinoic acid [Haeseleer 2002]; (3beta)-3-[(3-carboxypropanoyl)oxy]-11-oxoolean-12-en-30-oic acid (0.5 mM, 60% of inhibition) [Markova 2003]; not inhibitory: methylpyrazole, phenylmethylsulfonylfluoride [Markova 2003]; Phenylarsine oxide (1 mM, 85% of inhibition) [Markova 2003]; Nonanal (inhibits the activity towards retinaldehyde) [Lee 2008]; 1,2-diheptanoyl-sn-glycero-3-phosphocholine (substitution of the detergent 1,2-diheptanoyl-sn-glycero-3-phosphocholine for Tween-20 results in complete inactivation of the enzyme) [Belyaeva 2008]; selenoprotein F (SELENOF, cloned from a human fetal brain cDNA library, interacts with RDH11 and blocks its enzyme activity to reduce all-trans-retinaldehyde. The reductase activity of RDH11 affected by selenoprotein F) [Tian 2018]
KM in Homo sapiens: 0.00012 mM for all-trans-retinal (purified recombinant enzyme) [Belyaeva 2003]; 0.0002 mM for all-trans-retinal (membrane-bound wild-type) [Belyaeva 2003]; 0.0004 mM for NADP+ (membrane-bound wild-type) [Belyaeva 2003]; 0.00047 mM for NADPH (purified recombinant enzyme) [Belyaeva 2003]; 0.00048 mM for NADPH (membrane-bound wild-type) [Belyaeva 2003]; 0.0006 mM for all-trans-retinol (purified recombinant enzyme) [Belyaeva 2003]; 0.0007 mM for all-trans-retinol (membrane-bound wild-type) [Belyaeva 2003]; 0.001 mM for NADP+ (purified recombinant enzyme) [Belyaeva 2003]; 0.19 mM for 9-cis-retinal (pH 7.4, 37°C, determined with NADP+) [Kedishvili 2002]; 0.23 mM for NADPH (pH 7.4, 37°C, determined with all-trans-retinal) [Kedishvili 2002]; 0.5 mM for all-trans-retinal (pH 7.4, 37°C, determined with NADP+) [Kedishvili 2002]; 0.62 mM for 13-cis-retinal (pH 7.4, 37°C, determined with NADP+) [Kedishvili 2002]; 0.8 mM for NADP+ (pH 7.4, 37°C, determined with all-trans-retinol) [Kedishvili 2002]; 1.3 mM for all-trans-retinol (pH 7.4, 37°C, determined with NADPH) [Kedishvili 2002]; 680 mM for NAD+ (pH 7.4, 37°C, determined with all-trans-retinol) [Kedishvili 2002]; 1300 mM for NADH (pH 7.4, 37°C, determined with all-trans-retinal) [Kedishvili 2002]; 0.18 mM for all-trans-retinol (37°C) [Gallego 2006]; 0.3 mM for all-trans-retinal (37°C) [Gallego 2006]; 0.0001 mM for 11-cis-retinal (pH 7.4, 37°C) [Belyaeva 2005]; 0.00014 mM for 9-cis-retinal (pH 7.4, 37°C) [Belyaeva 2005]; 0.0004 mM for all-trans-retinal [Belyaeva 2005]; 0.00074 mM for NADPH (pH 7.4, 37°C) [Belyaeva 2005]; 0.0012 mM for NADPH (pH 7.4, 37°C) [Belyaeva 2005]; 0.0012 mM for NADP+ (pH 7.4, 37°C) [Belyaeva 2005]; 0.0016 mM for 11-cis-retinol (pH 7.4, 37°C) [Belyaeva 2005]; 0.0016 mM for 9-cis-retinol (pH 7.4, 37°C) [Belyaeva 2005]; 0.0032 mM for NADP+ (pH 7.4, 37°C) [Belyaeva 2005]; 0.004 mM for all-trans-retinol (pH 7.4, 37°C) [Belyaeva 2005]; 2.22 mM for NADH (pH 7.4, 37°C) [Belyaeva 2005]; 2.42 mM for NADH (pH 7.4, 37°C) [Belyaeva 2005]; 7.75 mM for NAD+ (pH 7.4, 37°C) [Belyaeva 2005]; 0.00006 mM for all-trans-retinal (wild-type) [Lee 2008]; 0.00028 mM for all-trans-retinal (mutant T49M) [Lee 2008]; 0.00041 mM for all-trans-retinal (mutant I51N) [Lee 2008]; 0.0007 mM for NADPH (wild-type) [Lee 2008]; 0.0032 mM for NADP+ (wild-type) [Lee 2008]; 0.033 mM for NADPH (mutant T49M) [Lee 2008]; 0.1 mM for NADP+ (mutant T49M) [Lee 2008]; 0.105 mM for NADPH (mutant I51N) [Lee 2008]; 0.35 mM for NADP+ (mutant I51N) [Lee 2008]
KM in Homo sapiens: 0.0015 mM for NADPH [Belyaeva 2008]; 0.0032 mM for all-trans-retinal [Belyaeva 2008]; 0.004 mM for all-trans-retinol (Km-value for all-trans-retinol is similar to that for retinal however, the rate of retinol oxidation by RDH13 is extremely low) [Belyaeva 2008]; 6 mM for NADH (pH and temperature not specified in the publication. The apparent Km value for NADH is three orders of magnitude higher than that for NADPH) [Belyaeva 2008]; 0.00126 mM for all-trans-retinal (wild-type, pH 7.3, 37°C) [Haller 2010]; 0.0023 mM for all-trans-retinal (mutant M144G, pH 7.3, 37°C) [Haller 2010]; 0.0096 mM for estrone (mutant M144G, pH 7.3, 37°C) [Haller 2010]
kcat in Homo sapiens: 0.2 s-1 for all-trans-retinol (purified recombinant enzyme) [Belyaeva 2003]; 0.3 s-1 for all-trans-retinal (purified recombinant enzyme) [Belyaeva 2003]; 0.00012 s-1 for all-trans-retinal (37°C) [Gallego 2006]; 0.0006 s-1 for all-trans-retinol (37°C) [Gallego 2006]; 0.18 s-1 for all-trans-retinal (wild-type) [Lee 2008]; 0.21 s-1 for all-trans-retinal (mutant I51N) [Lee 2008]; 0.4 s-1 for all-trans-retinal (mutant T49M) [Lee 2008]
Specific activity in Homo sapiens: 0.63 µmol/min/mg (eluate after purification, the specific activity of the purified enzyme with all-trans-retinal as substrate is 13fold higher than that of the microsomal preparation of wild-type) [Belyaeva 2003]
Function in Homo sapiens: physiological function (the retinol dehydrogenase activity of RDH10 is activated by retinaldehyde reductase DHRS3. In turn, DHRS3 requires the presence of retinol dehydrogenase RDH10 to display its full catalytic activity. Neither RDH10 nor DHRS3 has to be itself catalytically active to activate each other) [Adams 2014]; physiological function (the enzyme accelerates erythroid cell proliferation by upregulating the STAT5 signaling pathway) [Kummalue 2015]; evolution (enzyme RDH10 belongs to the 16C family of the short-chain dehydrogenase/reductase (SDR) superfamily. Most members of the SDR16C family (except for DHRS3) exhibit higher binding affinities for NAD(H) as cofactor, whereas members of the SDR7C family prefer NADP(H). The NAD(H)-dependent oxidoreductases usually function in the oxidative direction in intact cells, whereas the NADP(H)-dependent enzymes function in the reductive direction) [Belyaeva 2019]; malfunction (mutations in the gene encoding retinol dehydrogenase 10 (Rdh10) lead to craniofacial, limb, and organ abnormalities. This phenotype, called RDH10trex, is caused by the severely reduced ability of mutant RDH10 to oxidize retinol to retinaldehyde, resulting in insufficient RA signaling) [Belyaeva 2019]; metabolism (the enzyme is involved in retinoic acid biosynthesis, overview. Retinoic acid (RA)-mediated transcriptional feedback loops upregulate the expression of the reductive enzyme DHRS3 and downregulate the expression of the oxidative enzyme RDHE2 in response to an increase in retinoic acid levels. Members of two families of SDRs are involved in the regulation of RA homeostasis, SDR16C and SDR7C. Regulation of the flux from retinol to retinaldehyde) [Belyaeva 2019]; physiological function (the enzyme is involved in retinoic acid biosynthesis, overview. The NAD(H)-dependent oxidoreductases usually function in the oxidative direction in intact cells, whereas the NADP(H)-dependent enzymes function in the reductive direction. RDH10 acts as a high-affinity retinol dehydrogenase with a preference for NAD+ as cofactor) [Belyaeva 2019]; evolution (retinol dehydrogenases (RDHs) are members of the short chain dehydrogenases/reductases (SDR) family of enzymes. The SDRs are typically 250-350 amino acids in length and have a relatively low sequence similarity of about 15-30%. Common to all SDRs is the highly conserved Rossman fold, which is composed of a central beta-sheet flanked by 3-4 alpha-helices, forming the cofactor binding site. The SDRs have two conserved domains: the cofactor binding site (GXXXGXG) and the catalytic site (YXXXK)) [Sarkar 2019]
Function in Homo sapiens: malfunction (mutations in RDH12 are primarily associated with Leber congenital amaurosis (LCA) type 13, an early onset retinal dystrophy, presenting in early childhood and accounting for approximately 10% of all LCA cases, clinical phenotypes of autosomal recessive RDH12 LCA, overview. One case of a heterozygous variant has also been implicated in autosomal dominant retinitis pigmentosa (RP)) [Sarkar 2019]; in RDH12, the cofactor binding site is located at positions 46-52 and the catalytic site at positions 200-204 [Sarkar 2019]; physiological function (retinol dehydrogenase 12 (RDH12) is an NADPH-dependent retinal reductase that functions as part of the visual cycle, involving a series of enzymatic reactions that regenerates the visual pigment, 11-cis retinal, overview of the visual cycle and the role of RDH12. A number of RDHs are involved in the visual cycle, and vary in substrate and coenzyme specificity. RDH12 functions as a retinal reductase, with highest activity towards all-trans retinal, followed by 11-cis retinal. Enzyme RDH12 has also been shown to convert dihydrotestosterone (DHT) to androstanediol, suggesting a possible involvement in steroid metabolism. RDH12 can also act on medium chain aldehydes, produced from lipid peroxidation of unsaturated fatty acids metabolising the lipid derived medium chain aldehyde nonanal, and inhibiting the reduction of all-trans retinal in RDH12 transfected HEK-293 cells, indicating that RDH12 can protect cells from nonanal induced toxity, but RDH12 does not protect cells against 4-hydroxynonenal (4-HNE), the most abundant lipid peroxidation product, although HEK-293 cells stably transfected with RDH12 do protect from 4-HNE-induced cell death) [Sarkar 2019]; malfunction (mutations in the retinol dehydrogenase 12 (RDH12) gene are primarily associated with Leber congenital amaurosis (LCA) type 13, a severe early onset autosomal recessive retinal dystrophy. This is a progressive disorder with significant decline from 10 years of age, which leads to complete blindness in adulthood. RDH12-LCA is characterized by macular atrophy, which extends peripherally in a variegated pattern corresponding to the retinal vasculature, and midperipheral pigmentary retinopathy. A heterozygous deletion (F254Lfs*24 ) in retinol dehydrogenase 12 (RDH12) causes familial autosomal dominant retinitis pigmentosa. Mutation E260R, a single base pair deletion resulting in a frameshift and premature termination, causes a milder late onset (average age of diagnosis is 28.5 years) retinitis pigmentosa (RP) phenotype, with intraretinal bone spicule pigmentation and attenuation of retinal arterioles. Phenotypes, overview) [Sarkar 2020]
Function in Homo sapiens: evolution (the enzyme belongs to the the short-chain dehydrogenase/reductase (SDR) superfamily, NAD(P)-dependent enzymes, and short-chain dehydrogenase/reductase 16C family (SDR16C)) [Adams 2020]; malfunction (the cofactor binding mutants, RDH10 G43A/G47A/G49A-HA and DHRS3 G49A/G51A-FLAG, retain the capacity to form complexes with wild-type protein partners. Similarly, active site mutants, RDH10 Y210A-HA and DHRS3 Y188A-FLAG, retain the capacity to form complexes with wild-type protein partners. Thus, catalytically active proteins are not necessary for complex formation) [Adams 2020]; metabolism (the oxidation of all-trans-retinol to all-trans-retinal represents the first and rate-limiting step of the all-trans-retinoic acid (RA) synthesis pathway and it is the target of mechanisms that fine-tune RA levels within the cell. RDH10 is one enzyme responsible for the oxidation of all-trans-retinol to all-trans-retinaldehyde, and together with the all-trans-retinaldehyde reductase DHRS3 forms an oligomeric protein complex. The resulting retinoid oxidoreductase complex (ROC) is bifunctional and has the capacity to regulate steady-state levels of the direct precursor of RA, all-trans-retinaldehyde. By coupling retinol dehydrogenase and retinaldehyde reductase activities, an elegant system is formed that can fine-tune steady-state levels of all-trans-retinaldehyde, and consequently RA, concentrations within the cell. DHRS3 is a critical regulator of RA synthesis. Formation of ROC influences the catalytic properties of both RDH10 and DHRS3 subunits) [Adams 2020]; metabolism (the oxidation of all-trans-retinol to all-trans-retinal represents the first and rate-limiting step of the all-trans-retinoic acid (RA) synthesis pathway and it is the target of mechanisms that fine-tune RA levels within the cell. RDH10 is one enzyme responsible for the oxidation of all-trans-retinol to all-trans-retinaldehyde, and together with the all-trans-retinaldehyde reductase DHRS3 forms an oligomeric protein complex. The resulting retinoid oxidoreductase complex (ROC) is bifunctional and has the capacity to regulate steady-state levels of the direct precursor of RA, all-trans-retinaldehyde. By coupling retinol dehydrogenase and retinaldehyde reductase activities, an elegant system is formed that can fine-tune steady-state levels of all-trans-retinaldehyde, and consequently RA, concentrations within the cell. Formation of ROC influences the catalytic properties of both RDH10 and DHRS3 subunits) [Adams 2020]
Function in Homo sapiens: physiological function (the retinoid oxidoreductase complex (ROC) is bifunctional and has the capacity to regulate steady-state levels of the direct precursor of RA, all-trans-retinaldehyde. By coupling retinol dehydrogenase and retinaldehyde reductase activities, an elegant system is formed that can fine-tune steady-state levels of all-trans-retinaldehyde, and consequently RA, concentrations within the cell. Formation of ROC influences the catalytic properties of both RDH10 and DHRS3 subunits. Catalytically active enzymes are not necessary for complex formation. As the rate-limiting step of RA synthesis, the conversion of all-trans-retinol to all-trans-retinaldehyde is a target of mechanisms that regulate RA synthesis. ROC, consisting of the retinol dehydrogenase RDH10 and the retinaldehyde reductase DHRS3, is a critical component of RA synthesis regulation) [Adams 2020]; physiological function (the retinoid oxidoreductase complex (ROC) is bifunctional and has the capacity to regulate steady-state levels of the direct precursor of RA, all-trans-retinaldehyde. By coupling retinol dehydrogenase and retinaldehyde reductase activities, an elegant system is formed that can fine-tune steady-state levels of all-trans-retinaldehyde, and consequently RA, concentrations within the cell. Formation of ROC influences the catalytic properties of both RDH10 and DHRS3 subunits. DHRS3 is a critical regulator of RA synthesis. Catalytically active enzymes are not necessary for complex formation. As the rate-limiting step of RA synthesis, the conversion of all-trans-retinol to all-trans-retinaldehyde is a target of mechanisms that regulate RA synthesis. ROC, consisting of the retinol dehydrogenase RDH10 and the retinaldehyde reductase DHRS3, is a critical component of RA synthesis regulation) [Adams 2020]; evolution (human retinol dehydrogenase 11 RDH11 belongs to the short-chain dehydrogenases/ reductases (SDR) family) [Tian 2018]; metabolism (interaction of selenoprotein F (SELENOF) with retinol dehydrogenase 11 (RDH11) implying a role of selenoprotein F in vitamin A metabolism. Selenoprotein F has been reported to play important roles in oxidative stress, endoplasmic reticulum (ER) stress, and carcinogenesis. Both of selenoprotein F and RDH11 might reduce all-trans-retinaldehyde into all-trans-retinol, but overexpressed selenoprotein F and RDH11 inhibit the enzyme activity of each other) [Tian 2018]; physiological function (RDH11 is an enzyme for the reduction of all-trans-retinaldehyde to all-trans-retinol (vitamin A). It is involved in the retinal pigment epithelium (RPE) during the retinoid visual cycle. Interaction of selenoprotein F (SELENOF) with retinol dehydrogenase 11 (RDH11) is analyzed by yeast two-hybrid system and determination of production of retinol. The production of retinol is decreased by SELENOF overexpression, resulting in more retinaldehyde) [Tian 2018]
Function in Homo sapiens: evolution (retinol dehydrogenase-10 (RDH10) is a member of the short-chain dehydrogenase/reductase family) [Guan 2017]; malfunction (shRNA-mediated RDH10 knockdown induces glioma cell cycle arrest, impairs glioma cell proliferation in vitro, and promotes glioma apoptosis. RDH10 knockdown significantly represses several key cancer pathways including TWEAK, TNFR1 and P53. RDH10 knockdown inhibits glioma cell growth by down-regulating the TWEAK-NF-kappaB axis) [Guan 2017]; physiological function (retinol dehydrogenase-10 (RDH10) plays an important role in retinoic acid (RA) synthesis, and it promotes development and progression of human glioma via the TWEAK-NF-kappaB axis. RDH10 is highly expressed in human gliomas, and its expression correlates with tumor grade and patient survival times, RDH10 expression is associated with development and progression of human glioma. RDH10 is overexpressed in human gliomas and predicts a high grade and poor prognosis. RDH10 regulates the cell cycle progression, as its loss causes an S and G2/M phase arrest, RDH10 regulates expression of glioma genes, it affects expression of genes involved in cancer, apoptosis, growth and proliferation, motility, and cell cycle) [Guan 2017]; malfunction (isolated retinas from Rgr+/+ and Rgr-/- mice are exposed to continuous light, and cone photoresponses are recorded. Cones in Rgr-/- retinas lose sensitivity at a faster rate than cones in Rgr+/+ retinas) [Morshedian 2019]; physiological function (the retinal RPE G-protein-coupled receptor, RGR opsin, and retinol dehydrogenase-10 (Rdh10) convert all-trans-retinol to 11-cis-retinol during exposure to visible light. RGR opsin is a non-visual opsin in intracellular membranes of RPE and Müller cells. The interaction between RGR and Rdh10 is specific. RGR opsin is a critical component of the Müller-cell visual cycle, and that regeneration of cone visual pigment can be driven by light, role of RGR opsin in the regeneration of cone visual pigment. Cones are responsible for vision in bright light and operate at high rates of opsin photoisomerization. Recovery of cone sensitivity is shown to be limited by chromophore supply. Only 11-cis-retinal (11cRAL) can regenerate bleached opsin. Coupled photoisomerization and oxidoreduction of vitamin A by RGR opsin and Rdh10, overview) [Morshedian 2019]

References:
[Haeseleer 1998] Haeseleer, F.; Huang, J.; Lebiodas, L.; Saari, J.C.; Palczewski, K. Molecular characterization of a novel short-chain dehydrogenase/reductase that reduces all-trans-retinal (1998), J. Biol. Chem., 273, 21790-21799.
[Belyaeva 2003] Belyaeva, O.V.; Stetsenko, A.V.; Nelson, P.; Kedishvili, N.Y. Properties of short-chain dehydrogenase/reductase RalR1: characterization of purified enzyme, its orientation in the microsomal membrane, and distribution in human tissues and cell lines (2003), Biochemistry, 42, 14838-14845.
[Kedishvili 2002] Kedishvili, N.Y.; Chumakova, O.V.; Chetyrkin, S.V.; Belyaeva, O.V.; Lapshina, E.A.; Lin, D.W.; Matsumura, M.; Nelson, P.S. Evidence that the human gene for prostate short-chain dehydrogenase/reductase (PSDR1) encodes a novel retinal reductase (RalR1) (2002), J. Biol. Chem., 277, 28909-28915.
[Haeseleer 2002] Haeseleer, F.; Jang, G.F.; Imanishi, Y.; Driessen, C.A.; Matsumura, M.; Nelson, P.S.; Palczewski, K. Dual-substrate specificity short chain retinol dehydrogenases from the vertebrate retina (2002), J. Biol. Chem., 277, 45537-45546.
[Markova 2003] Markova, N.G.; Pinkas-Sarafova, A.; Karaman-Jurukovska, N.; Jurukovski, V.; Simon, M. Expression pattern and biochemical characteristics of a major epidermal retinol dehydrogenase (2003), Mol. Genet. Metab., 78, 119-135.
[Janecke 2004] Janecke, A.R.; Thompson, D.A.; Utermann, G.; Becker, C.; Hubner, C.A.; Schmid, E.; McHenry, C.L.; Nair, A.R.; Ruschendorf, F.; Heckenlively, J.; Wissinger, B.; Nurnberg, P.; Gal, A. Mutations in RDH12 encoding a photoreceptor cell retinol dehydrogenase cause childhood-onset severe retinal dystrophy (2004), Nat. Genet., 36, 850-854.
[Gallego 2006] Gallego, O.; Belyaeva, O.V.; Porte, S.; Ruiz, F.X.; Stetsenko, A.V.; Shabrova, E.V.; Kostereva, N.V.; Farres, J.; Pares, X.; Kedishvili, N.Y. Comparative functional analysis of human medium-chain dehydrogenases, short-chain dehydrogenases/reductases and aldo-keto reductases with retinoids (2006), Biochem. J., 399, 101-109.
[Belyaeva 2005] Belyaeva, O.V.; Korkina, O.V.; Stetsenko, A.V.; Kim, T.; Nelson, P.S.; Kedishvili, N.Y. Biochemical properties of purified human retinol dehydrogenase 12 (RDH12): catalytic efficiency toward retinoids and C9 aldehydes and effects of cellular retinol-binding protein type I (CRBPI) and cellular retinaldehyde-binding protein (CRALBP) on the oxidation and reduction of retinoids (2005), Biochemistry, 44, 7035-7047.
[Kasus-Jacobi 2005] Kasus-Jacobi, A.; Ou, J.; Birch, D.G.; Locke, K.G.; Shelton, J.M.; Richardson, J.A.; Murphy, A.J.; Valenzuela, D.M.; Yancopoulos, G.D.; Edwards, A.O. Functional characterization of mouse RDH11 as a retinol dehydrogenase involved in dark adaptation in vivo (2005), J. Biol. Chem., 280, 20413-20420.
[Lee 2008] Lee, S.; Belyaeva, O.V.; Kedishvili, N.Y. Effect of lipid peroxidation products on the activity of human retinol dehydrogenase 12 (RDH12) and retinoid metabolism (2008), Biochim. Biophys. Acta, 1782, 421-425.
[Belyaeva 2008] Belyaeva, O.V.; Korkina, O.V.; Stetsenko, A.V.; Kedishvili, N.Y. Human retinol dehydrogenase 13 (RDH13) is a mitochondrial short-chain dehydrogenase/reductase with a retinaldehyde reductase activity (2008), FEBS J., 275, 138-147.
[Song 2007] Song, X.H.; Liang, B.; Liu, G.F.; Li, R.; Xie, J.P.; Du, K.; Huang, D.Y. Expression of a novel alternatively spliced variant of NADP(H)-dependent retinol dehydrogenase/reductase with deletion of exon 3 in cervical squamous carcinoma (2007), Int. J. Cancer, 120, 1618-1626.
[Keller 2007] Keller, B.; Adamski, J. RDH12, a retinol dehydrogenase causing Lebers congenital amaurosis, is also involved in steroid metabolism (2007), J. Steroid Biochem. Mol. Biol., 104, 190-194.
[Pares 2008] Pares, X.; Farres, J.; Kedishvili, N.; Duester, G. Medium- and short-chain dehydrogenase/reductase gene and protein families: Medium-chain and short-chain dehydrogenases/reductases in retinoid metabolism (2008), Cell. Mol. Life Sci., 65, 3936-3949.
[Yao 2008] Yao, Y.; Han, W.; Zhou, Y.; Luo, Q.; Li, Z. Catalytic reaction mechanism of human photoreceptor retinol dehydrogenase: A theoretical study (2008), J. Theor. Comput. Chem., 7, 565-578.
[Haller 2010] Haller, F.; Moman, E.; Hartmann, R.W.; Adamski, J.; Mindnich, R. Molecular framework of steroid/retinoid discrimination in 17beta-hydroxysteroid dehydrogenase type 1 and photoreceptor-associated retinol dehydrogenase (2010), J. Mol. Biol., 399, 255-267.
[Lee 2011] Lee, S.A.; Belyaeva, O.V.; Kedishvili, N.Y. Evidence that proteosome inhibitors and chemical chaperones can rescue the activity of retinol dehydrogenase 12 mutant T49M (2011), Chem. Biol. Interact., 191, 55-59.
[Adams 2014] Adams, M.K.; Belyaeva, O.V.; Wu, L.; Kedishvili, N.Y. The retinaldehyde reductase activity of DHRS3 is reciprocally activated by retinol dehydrogenase 10 to control retinoid homeostasis (2014), J. Biol. Chem., 289, 14868-14880.
[Lhor 2015] Lhor, M.; Methot, M.; Horchani, H.; Salesse, C. Structure of the N-terminal segment of human retinol dehydrogenase 11 and its preferential lipid binding using model membranes (2015), Biochim. Biophys. Acta, 1848, 878-885.
[Kummalue 2015] Kummalue, T.; Inoue, T.; Miura, Y.; Narusawa, M.; Inoue, H.; Komatsu, N.; Wanachiwanawin, W.; Sugiyama, D.; Tani, K. Ribosomal protein L11- and retinol dehydrogenase 11-induced erythroid proliferation without erythropoietin in UT-7/Epo erythroleukemic cells (2015), Exp. Hematol., 43, 414-423.e1.
[Belyaeva 2019] Belyaeva, O.V.; Adams, M.K.; Popov, K.M.; Kedishvili, N.Y. Generation of retinaldehyde for retinoic acid biosynthesis (2019), Biomolecules, 10, 5 .
[Sarkar 2019] Sarkar, H.; Moosajee, M. Retinol dehydrogenase 12 (RDH12) Role in vision, retinal disease and future perspectives (2019), Exp. Eye Res., 188, 107793 .
[Sarkar 2020] Sarkar, H.; Dubis, A.M.; Downes, S.; Moosajee, M. Novel heterozygous deletion in retinol dehydrogenase 12 (RDH12) causes familial autosomal dominant retinitis pigmentosa (2020), Front. Genet., 11, 335 .
[Adams 2020] Adams, M.K.; Belyaeva, O.V.; Kedishvili, N.Y. Generation and isolation of recombinant retinoid oxidoreductase complex (2020), Methods Enzymol., 637, 77-93 .
[Tian 2018] Tian, J.; Liu, J.; Li, J.; Zheng, J.; Chen, L.; Wang, Y.; Liu, Q.; Ni, J. The interaction of selenoprotein F (SELENOF) with retinol dehydrogenase 11 (RDH11) implied a role of SELENOF in vitamin A metabolism (2018), Nutr. Metab., 15, 7 .
[Guan 2017] Guan, F.; Wang, L.; Hao, S.; Wu, Z.; Bai, J.; Kang, Z.; Zhou, Q.; Chang, H.; Yin, H.; Li, D.; Tian, K.; Ma, J.; Zhang, G.; Zhang, J. Retinol dehydrogenase-10 promotes development and progression of human glioma via the TWEAK-NF-kappaB axis (2017), Oncotarget, 8, 105262-105275 .
[Morshedian 2019] Morshedian, A.; Kaylor, J.J.; Ng, S.Y.; Tsan, A.; Frederiksen, R.; Xu, T.; Yuan, L.; Sampath, A.P.; Radu, R.A.; Fain, G.L.; Travis, G.H. Light-driven regeneration of cone visual pigments through a mechanism involving RGR opsin in Mueller glial cells (2019), Neuron, 102, 1172-1183.e5 .